Relations of Homo sapiens KCNT2 in Comparative Toxicogenomics Database, through Pathway Commons
Pathway Commons computed the links between genes from records about chemicals. Many just mean that two genes share a chemical or a treatment in the cited papers.

KCNT2 has its expression controlled by NOG [PMID 27188386].
KCNT2 is affected by (+)-catechin [PMID 24763279]; 4,4'-sulfonyldiphenol [PMID 31601247]; CGP 52608 [PMID 28238834]; Copper [PMID 20971185]; Delta(9)-tetrahydrocannabinol [PMID 29691375]; N(alpha)-methyl-L-tryptophan [PMID 31054353]; N-methyl-4-phenylpyridinium [PMID 24810058]; O-methyleugenol [PMID 32234424]; acrylamide [PMID 32763439]; aflatoxin B1 [PMID 27153756]; aristolochic acid A [PMID 33212167]; arsenite(3-) [PMID 23974009]; bazedoxifene [PMID 19914376]; benzo[a]pyrene [PMID 27901495]; bisphenol A [PMID 31601247]; butanal [PMID 26079696]; calcitriol [PMID 16002434]; cyclosporin A [PMID 20106945]; dioxygen [PMID 26100633]; dorsomorphin [PMID 27188386]; entinostat [PMID 26272509, 27188386]; paracetamol [PMID 21420995]; perfluorooctane-1-sulfonic acid [PMID 27153767]; progesterone [PMID 21795739]; sodium arsenite [PMID 22714537, 29301061].
KCNT2 is affected by sunitinib [PMID 31533062]; trichostatin A [PMID 24935251]; triclosan [PMID 30510588]; tunicamycin [PMID 22378314]; valproic acid [PMID 23179753, 24383497, 24935251, 25192806, 25979313, 26705709 and 3 more].
KCNT2 is in a complex with RORA.